Organism: Mus musculus
Source: miRTarBase
Content: experimentally tested microRNA to target interactions; genes are those of the organism named

Weak evidence from HITS-CLIP聽, PMID 24038734 (2):
H6pd, Mill2

microRNA: hsa-miR-4738-3p
